TH1_export_upstream_phenotypes (SBML model, repository Sanofi-Public/Large_Scale_Multicellular_Modelling_For_RA)

Created by CaSQ 1.1.4


Species
- IL12Rb1/IL12Rb2_complex: symbol csa342; levels 0-1; fixed
- IL12Rb1/IL12Rb2/IL12_complex: symbol csa343; levels 0-1
- STAT4/STAT4_complex: symbol csa346; levels 0-1
- IL9R/IL2RG/IL9_complex: symbol csa363; levels 0-1; fixed
- STAT1/STAT1_complex: symbol csa366; levels 0-1
- IFNGR1/IFNGR2_complex: symbol csa406; levels 0-1; fixed
- IFNG/IFNGR1/IFNGR2_complex: symbol csa407; levels 0-1
- CCL4,5/CCR5_complex: symbol csa409; levels 0-1
- GNAI/GNB/GNG_complex: symbol csa410; levels 0-1; fixed
- GNB/GNG_complex: symbol csa411; levels 0-1
- IKK_complex: symbol csa413; levels 0-1
- NFKB1/RELA/NFKBIA_complex: symbol csa414; levels 0-1; fixed
- NFKB1/RELA_complex_TH1 : cytoplasm: symbol csa415; levels 0-1
- NFKB1/RELA_complex_TH1 : nucleus: symbol csa416; levels 0-1
- CXCL10/CXCR3_complex: symbol csa417; levels 0-1
- IL27/IL27RA_complex: symbol csa418; levels 0-1
- IL18R1/IL18RAP_complex: symbol csa420; levels 0-1; fixed
- IL18/IL18R1/IL18RAP_complex: symbol csa421; levels 0-1
- IRAK1/IRAK4_complex: symbol csa423; levels 0-1
- LGALS9/TIM3_complex: symbol csa424; levels 0-1
- CXCL16/CXCR6_complex: symbol csa425; levels 0-1
- CD32b/igG_complex: symbol csa429; levels 0-1
- MIF/CD74_complex: symbol csa430; levels 0-1
- AGT/F2R_complex: symbol csa431; levels 0-1
- GNA12/GNA13_complex: symbol csa433; levels 0-1
- CCL2/CCR2_complex: symbol csa434; levels 0-1
- CD84/CD84_complex: symbol csa435; levels 0-1; fixed
- gas6/mertk_complex: symbol csa436; levels 0-1
- IL7/IL7R/IL2RG_complex: symbol csa438; levels 0-1; fixed; Ensembl ENSG00000104432; GeneID 3574; refseq NM_000880; hgnc 6023; hgnc IL7; UniProt P13232 IL7
- SEMA4/PLXNB1_complex: symbol csa442; levels 0-1
- TNF/TNFRSF1B_complex: symbol csa443; levels 0-1
- IL10/IL10RA/IL10RB_complex: symbol csa445; levels 0-1; fixed
- VCAM1/ITGA4/ITGB7_complex: symbol csa449; levels 0-1; fixed
- COL4A3/ITGA4/ITGB7_complex: symbol csa452; levels 0-1; fixed
- LTA/TNFRSF14_complex: symbol csa454; levels 0-1
- icoslg/icos_complex: symbol csa460; levels 0-1; fixed
- HLA-DP/DQ/DR/TCR/CD3_complex: symbol csa462; levels 0-1; fixed
- CD28/CD86_complex: symbol csa464; levels 0-1; fixed
- TNFSF4/TNFRSF4_complex: symbol csa465; levels 0-1
- TRAF2/TRAF5_complex: symbol csa455; levels 0-1
- JAK2/TYK2_complex: symbol csa468; levels 0-1
- JAK1/JAK2_complex: symbol csa470; levels 0-1
- JAK1/JAK3_complex: symbol csa472; levels 0-1
- JAK1/TYK2_complex: symbol csa474; levels 0-1
- JAK1/JAK2/TYK2_complex: symbol csa476; levels 0-1
- TRAF2/TRAF5/TRAF6_complex: symbol csa479; levels 0-1
- TRAF1/TRAF2/TRAF3_complex: symbol csa481; levels 0-1
- HLA-DP/DQ/DR/LAG3_complex: symbol csa483; levels 0-1; fixed
- IL12_TH1 : extracellular space: symbol sa2902; levels 0-1
- STAT4: symbol sa2916; levels 0-1
- IFNg_TH1 : secreted components: symbol sa2925; levels 0-1
- apoptosis_TH1_phenotype: symbol sa2930; levels 0-1
- Cell_chemotaxis/migration_TH1_phenotype: symbol sa2931; levels 0-1
- tbx21_phosphorylated: symbol sa2941; levels 0-1
- tbx21: symbol sa2945; levels 0-1
- RUNX3: symbol sa2950; levels 0-1
- STAT1: symbol sa3093; levels 0-1
- IL12_TH1 : secreted components: symbol sa3099; levels 0-1
- IFNg_TH1 : extracellular space: symbol sa3370; levels 0-1
- CCL4_TH1 : extracellular space: symbol sa3381; levels 0-1
- CCR5: symbol sa3382; levels 0-1; fixed
- GNAI_TH1 : cytoplasm: symbol sa3388; levels 0-1
- Src: symbol sa3392; levels 0-1
- SHC1_phosphorylated: symbol sa3394; levels 0-1
- GRB2: symbol sa3396; levels 0-1
- SOS1: symbol sa3398; levels 0-1
- KRAS: symbol sa3400; levels 0-1
- RAF1: symbol sa3402; levels 0-1
- MAP2K1_phosphorylated: symbol sa3404; levels 0-1
- MAPK1_phosphorylated: symbol sa3406; levels 0-1
- PI3K_phosphorylated: symbol sa3408; levels 0-1
- AKT1: symbol sa3410; levels 0-1
- proliferation/survival_TH1_phenotype: symbol sa3417; levels 0-1
- IL18_TH1 : secreted components: symbol sa3430; levels 0-1
- CXCL10_TH1 : secreted components: symbol sa3434; levels 0-1
- TNFA: symbol sa3438; levels 0-1
- LTA_TH1 : secreted components: symbol sa3441; levels 0-1; fixed
- CXCL10_TH1 : extracellular space: symbol sa3443; levels 0-1
- IL27: symbol sa3447; levels 0-1; fixed
- IL18_TH1 : extracellular space: symbol sa3456; levels 0-1
- MYD88: symbol sa3463; levels 0-1
- TRAF6_phosphorylated: symbol sa3469; levels 0-1
- NIK: symbol sa3471; levels 0-1
- LGALS9: symbol sa3472; levels 0-1; fixed
- CXCL16: symbol sa3476; levels 0-1; fixed
- GNAI_TH1 : cytoplasm_active: symbol sa3481; levels 0-1
- CCL5_TH1 : secreted components: symbol sa3485; levels 0-1
- CCL4_TH1 : secreted components: symbol sa3497; levels 0-1
- igG: symbol sa3509; levels 0-1; fixed
- SHIP1: symbol sa3514; levels 0-1
- MIF: symbol sa3516; levels 0-1; UniProt P14174 MIF
- lyn: symbol sa3521; levels 0-1
- FGR: symbol sa3523; levels 0-1
- AGT: symbol sa3524; levels 0-1; fixed; UniProt P01019 AGT
- ARHGEF2: symbol sa3533; levels 0-1
- RHOA: symbol sa3535; levels 0-1
- Rac1: symbol sa3537; levels 0-1
- EOMES: symbol sa3538; levels 0-1; fixed
- mtor: symbol sa3540; levels 0-1
- CCL2: symbol sa3542; levels 0-1; fixed; hgnc CCL2; GeneID 6347; refseq NM_002982; hgnc 10618; UniProt P13500 CCL2; Ensembl ENSG00000108691
- SH2D1A: symbol sa3550; levels 0-1
- PRKCQ: symbol sa3552; levels 0-1
- GAS6: symbol sa3553; levels 0-1; fixed
- PLXNB1: symbol sa3582; levels 0-1; fixed
- SEMA4D: symbol sa3583; levels 0-1; fixed
- TNF: symbol sa3588; levels 0-1
- PTK2: symbol sa3628; levels 0-1
- LTA_TH1 : extracellular space: symbol sa3656; levels 0-1
- SEMA4A_TH1 : extracellular space: symbol sa3667; levels 0-1
- SEMA4A_TH1 : secreted components: symbol sa3698; levels 0-1; fixed
- BCL2L11: symbol sa3754; levels 0-1
- ZAP70: symbol sa3766; levels 0-1
- LAT_phosphorylated: symbol sa3768; levels 0-1
- PLCG1: symbol sa3770; levels 0-1
- VAV1: symbol sa3772; levels 0-1
- RPS6KA4: symbol sa3778; levels 0-1
- CREB1_phosphorylated: symbol sa3780; levels 0-1
- TNFSF4: symbol sa3789; levels 0-1; fixed
- CCL5_TH1 : extracellular space: symbol sa3809; levels 0-1
- PDCD1: symbol sa3863; levels 0-1; fixed

Logical rules
- IL12Rb1/IL12Rb2/IL12_complex: level 1 if sa2902 = 1 and csa342 = 1; otherwise 0
   inputs: IL12_TH1 : extracellular space (activates), IL12Rb1/IL12Rb2_complex (activates)
   Reference hsa04658+3592
- STAT4/STAT4_complex: level 1 if sa2916 = 1; otherwise 0
   inputs: STAT4 (activates)
   Reference hsa04630+6775
- STAT1/STAT1_complex: level 1 if sa3093 = 1; otherwise 0
   inputs: STAT1 (activates)
   Reference hsa04060+6772
- IFNG/IFNGR1/IFNGR2_complex: level 1 if sa3370 = 1 and csa406 = 1; otherwise 0
   inputs: IFNg_TH1 : extracellular space (activates), IFNGR1/IFNGR2_complex (activates)
   Reference hsa04658+3458
- CCL4,5/CCR5_complex: level 1 if sa3381 = 1 and sa3382 = 1 or sa3809 = 1 and sa3382 = 1; otherwise 0
   inputs: CCL4_TH1 : extracellular space (activates), CCR5 (activates), CCL5_TH1 : extracellular space (activates)
   Reference hsa04062+1234
- GNB/GNG_complex: level 1 if (csa409 = 1 or csa417 = 1 or csa431 = 1 or csa434 = 1) and csa410 = 1; otherwise 0
   inputs: GNAI/GNB/GNG_complex (activates), CCL4,5/CCR5_complex (activates), CXCL10/CXCR3_complex (activates), AGT/F2R_complex (activates), CCL2/CCR2_complex (activates)
   Reference hsa04062+2770 Reference hsa04151+2149 Reference hsa04062+729230
- IKK_complex: level 1 if sa3410 = 1 or sa3471 = 1 or sa3552 = 1 or csa455 = 1 or csa479 = 1; otherwise 0
   inputs: AKT1 (activates), NIK (activates), PRKCQ (activates), TRAF2/TRAF5_complex (activates), TRAF2/TRAF5/TRAF6_complex (activates)
   PMID 20685151, PMID 15802604
   Reference hsa04062+1147 Reference hsa0668+1147
- NFKB1/RELA_complex_TH1 : cytoplasm: level 1 if csa414 = 1 and csa413 = 1; otherwise 0
   inputs: NFKB1/RELA/NFKBIA_complex (activates), IKK_complex (activates)
- NFKB1/RELA_complex_TH1 : nucleus: level 1 if csa415 = 1; otherwise 0
   inputs: NFKB1/RELA_complex_TH1 : cytoplasm (activates)
- CXCL10/CXCR3_complex: level 1 if sa3443 = 1; otherwise 0
   inputs: CXCL10_TH1 : extracellular space (activates)
   PMID 29207310
- IL27/IL27RA_complex: level 1 if sa3447 = 1; otherwise 0
   inputs: IL27 (activates)
   Reference hsa04659+246778
- IL18/IL18R1/IL18RAP_complex: level 1 if sa3456 = 1 and csa420 = 1; otherwise 0
   inputs: IL18_TH1 : extracellular space (activates), IL18R1/IL18RAP_complex (activates)
   Reference hsa04060+3606
- IRAK1/IRAK4_complex: level 1 if sa3463 = 1; otherwise 0
   inputs: MYD88 (activates)
   PMID 28512203
- LGALS9/TIM3_complex: level 1 if sa3472 = 1 and sa3863 = 0; otherwise 0
   inputs: LGALS9 (activates), PDCD1 (inhibits)
   PMID 29027155, PMID 33547304
- CXCL16/CXCR6_complex: level 1 if sa3476 = 1; otherwise 0
   inputs: CXCL16 (activates)
   PMID 33800554
- CD32b/igG_complex: level 1 if sa3509 = 1; otherwise 0
   inputs: igG (activates)
   Reference hsa04666+2213
- MIF/CD74_complex: level 1 if sa3516 = 1; otherwise 0
   inputs: MIF (activates)
   PMID 19188446
- AGT/F2R_complex: level 1 if sa3524 = 1; otherwise 0
   inputs: AGT (activates)
   Reference hsa05200+183
- GNA12/GNA13_complex: level 1 if csa431 = 1; otherwise 0
   inputs: AGT/F2R_complex (activates)
   Reference hsa04810+2149
- CCL2/CCR2_complex: level 1 if sa3542 = 1; otherwise 0
   inputs: CCL2 (activates)
- gas6/mertk_complex: level 1 if sa3553 = 1; otherwise 0
   inputs: GAS6 (activates)
- SEMA4/PLXNB1_complex: level 1 if sa3583 = 1 and sa3582 = 1 or sa3667 = 1 and sa3582 = 1; otherwise 0
   inputs: SEMA4D (activates), PLXNB1 (activates), SEMA4A_TH1 : extracellular space (activates)
- TNF/TNFRSF1B_complex: level 1 if sa3588 = 1; otherwise 0
   inputs: TNF (activates)
- LTA/TNFRSF14_complex: level 1 if sa3656 = 1; otherwise 0
   inputs: LTA_TH1 : extracellular space (activates)
- TNFSF4/TNFRSF4_complex: level 1 if sa3789 = 1; otherwise 0
   inputs: TNFSF4 (activates)
   PMID 26215166
- TRAF2/TRAF5_complex: level 1 if csa454 = 1; otherwise 0
   inputs: LTA/TNFRSF14_complex (activates)
   Reference hsa05168+8764
- JAK2/TYK2_complex: level 1 if csa343 = 1; otherwise 0
   inputs: IL12Rb1/IL12Rb2/IL12_complex (activates)
   Reference hsa04658+3717
- JAK1/JAK2_complex: level 1 if csa407 = 1; otherwise 0
   inputs: IFNG/IFNGR1/IFNGR2_complex (activates)
   Reference hsa04658+3459
- JAK1/JAK3_complex: level 1 if csa363 = 1 or csa438 = 1; otherwise 0
   inputs: IL9R/IL2RG/IL9_complex (activates), IL7/IL7R/IL2RG_complex (activates)
   PMID 31921158
   Reference hsa04060+3716
- JAK1/TYK2_complex: level 1 if csa445 = 1; otherwise 0
   inputs: IL10/IL10RA/IL10RB_complex (activates)
   PMID 22459704
- JAK1/JAK2/TYK2_complex: level 1 if csa418 = 1; otherwise 0
   inputs: IL27/IL27RA_complex (activates)
   PMID 15356135
- TRAF2/TRAF5/TRAF6_complex: level 1 if csa465 = 1; otherwise 0
   inputs: TNFSF4/TNFRSF4_complex (activates)
   PMID 26215166
- TRAF1/TRAF2/TRAF3_complex: level 1 if csa443 = 1; otherwise 0
   inputs: TNF/TNFRSF1B_complex (activates)
   Reference hsa04668+7133
- IL12_TH1 : extracellular space: level 1 if sa3099 = 1; otherwise 0
   inputs: IL12_TH1 : secreted components (activates)
- STAT4: level 1 if csa468 = 1; otherwise 0
   inputs: JAK2/TYK2_complex (activates)
   Reference hsa04630+6775
- IFNg_TH1 : secreted components: level 1 if csa346 = 1 and sa2941 = 1 and sa2950 = 1 and sa3538 = 1; otherwise 0
   inputs: STAT4/STAT4_complex (activates), tbx21_phosphorylated (activates), RUNX3 (activates), EOMES (activates)
   PMID 20103781, PMID 22685315, PMID 30536524
   Reference hsa04658+3458
- apoptosis_TH1_phenotype: level 1 if (sa3441 = 1 or csa424 = 1 or sa3754 = 1) and csa415 = 0; otherwise 0
   inputs: LTA_TH1 : secreted components (activates), LGALS9/TIM3_complex (activates), BCL2L11 (activates), NFKB1/RELA_complex_TH1 : cytoplasm (inhibits)
- Cell_chemotaxis/migration_TH1_phenotype: level 1 if sa3434 = 1 or sa3485 = 1 or sa3438 = 1 or sa3099 = 1; otherwise 0
   inputs: CXCL10_TH1 : secreted components (activates), CCL5_TH1 : secreted components (activates), TNFA (activates), IL12_TH1 : secreted components (activates)
- tbx21_phosphorylated: level 1 if sa2945 = 1 and sa3540 = 1; otherwise 0
   inputs: tbx21 (activates), mtor (activates)
   PMID 28424242
- tbx21: level 1 if csa346 = 1 and csa366 = 1; otherwise 0
   inputs: STAT4/STAT4_complex (activates), STAT1/STAT1_complex (activates)
   PMID 20103781, PMID 20103781
- RUNX3: level 1 if sa2941 = 1; otherwise 0
   inputs: tbx21_phosphorylated (activates)
   PMID 22685315
- STAT1: level 1 if csa470 = 1 or csa472 = 1 or csa474 = 1 or csa476 = 1; otherwise 0
   inputs: JAK1/JAK2_complex (activates), JAK1/JAK3_complex (activates), JAK1/TYK2_complex (activates), JAK1/JAK2/TYK2_complex (activates)
   PMID 31921158, PMID 22459704
   Reference hsa04060+6772 Reference hsa04658+6772 Reference hsa04659+6772
- IL12_TH1 : secreted components: level 1 if csa366 = 1; otherwise 0
   inputs: STAT1/STAT1_complex (activates)
   PMID 22306691
- IFNg_TH1 : extracellular space: level 1 if sa2925 = 1; otherwise 0
   inputs: IFNg_TH1 : secreted components (activates)
- CCL4_TH1 : extracellular space: level 1 if sa3497 = 1; otherwise 0
   inputs: CCL4_TH1 : secreted components (activates)
- GNAI_TH1 : cytoplasm: level 1 if (csa409 = 1 or csa417 = 1 or csa431 = 1 or csa434 = 1) and csa410 = 1; otherwise 0
   inputs: GNAI/GNB/GNG_complex (activates), CCL4,5/CCR5_complex (activates), CXCL10/CXCR3_complex (activates), AGT/F2R_complex (activates), CCL2/CCR2_complex (activates)
   Reference hsa04062+2770 Reference hsa04151+2149 Reference hsa04062+729230
- Src: level 1 if sa3388 = 1; otherwise 0
   inputs: GNAI_TH1 : cytoplasm (activates)
   Reference hsa04062+6714
- SHC1_phosphorylated: level 1 if sa3392 = 1; otherwise 0
   inputs: Src (activates)
   Reference hsa04062+6464
- GRB2: level 1 if sa3394 = 1 or sa3768 = 1; otherwise 0
   inputs: SHC1_phosphorylated (activates), LAT_phosphorylated (activates)
   Reference hsa04062+2885 Reference hsa04660+2885
- SOS1: level 1 if sa3396 = 1; otherwise 0
   inputs: GRB2 (activates)
   Reference hsa04061+6654
- KRAS: level 1 if sa3398 = 1 or csa436 = 1; otherwise 0
   inputs: SOS1 (activates), gas6/mertk_complex (activates)
   PMID 33562150
   Reference hsa04062+3845
- RAF1: level 1 if sa3400 = 1 or sa3523 = 1; otherwise 0
   inputs: KRAS (activates), FGR (activates)
   PMID 11376654
   Reference hsa04062+5894
- MAP2K1_phosphorylated: level 1 if sa3402 = 1; otherwise 0
   inputs: RAF1 (activates)
   Reference hsa04062+5604
- MAPK1_phosphorylated: level 1 if sa3404 = 1; otherwise 0
   inputs: MAP2K1_phosphorylated (activates)
   Reference hsa04062+5594
- PI3K_phosphorylated: level 1 if (sa3392 = 1 or csa411 = 1 or sa3481 = 1 or csa464 = 1 or sa3537 = 1 or csa436 = 1 or sa3628 = 1 or csa460 = 1 or csa465 = 1 or csa472 = 1 or csa481 = 1) and csa424 = 0 and sa3514 = 0; otherwise 0
   inputs: Src (activates), GNB/GNG_complex (activates), LGALS9/TIM3_complex (inhibits), GNAI_TH1 : cytoplasm_active (activates), SHIP1 (inhibits), CD28/CD86_complex (activates), Rac1 (activates), gas6/mertk_complex (activates), PTK2 (activates), icoslg/icos_complex (activates), TNFSF4/TNFRSF4_complex (activates), JAK1/JAK3_complex (activates), TRAF1/TRAF2/TRAF3_complex (activates)
   PMID 29027155, PMID 33800554, PMID 25942647, PMID 33562150, PMID 31921158, PMID 28623084
   Reference hsa04062+5290 Reference hsa04666+5290 Reference hsa04660+940
- AKT1: level 1 if sa3408 = 1; otherwise 0
   inputs: PI3K_phosphorylated (activates)
   Reference hsa04062+207
- proliferation/survival_TH1_phenotype: level 1 if (sa3406 = 1 or sa3780 = 1 or sa3099 = 1 or csa415 = 1) and csa424 = 0 and sa3754 = 0; otherwise 0
   inputs: MAPK1_phosphorylated (activates), LGALS9/TIM3_complex (inhibits), BCL2L11 (inhibits), CREB1_phosphorylated (activates), IL12_TH1 : secreted components (activates), NFKB1/RELA_complex_TH1 : cytoplasm (activates)
- IL18_TH1 : secreted components: level 1 if csa416 = 1; otherwise 0
   inputs: NFKB1/RELA_complex_TH1 : nucleus (activates)
   PMID 29158945
- CXCL10_TH1 : secreted components: level 1 if csa416 = 1; otherwise 0
   inputs: NFKB1/RELA_complex_TH1 : nucleus (activates)
   PMID 29158945
- TNFA: level 1 if csa416 = 1; otherwise 0
   inputs: NFKB1/RELA_complex_TH1 : nucleus (activates)
   PMID 29158945
- CXCL10_TH1 : extracellular space: level 1 if sa3434 = 1; otherwise 0
   inputs: CXCL10_TH1 : secreted components (activates)
- IL18_TH1 : extracellular space: level 1 if sa3430 = 1; otherwise 0
   inputs: IL18_TH1 : secreted components (activates)
- MYD88: level 1 if csa421 = 1; otherwise 0
   inputs: IL18/IL18R1/IL18RAP_complex (activates)
   PMID 28895840
- TRAF6_phosphorylated: level 1 if csa423 = 1; otherwise 0
   inputs: IRAK1/IRAK4_complex (activates)
   PMID 9514903
- NIK: level 1 if sa3469 = 1 or csa481 = 1; otherwise 0
   inputs: TRAF6_phosphorylated (activates), TRAF1/TRAF2/TRAF3_complex (activates)
   PMID 9514903
   Reference hsa04668+9020
- GNAI_TH1 : cytoplasm_active: level 1 if sa3388 = 1 and csa425 = 1; otherwise 0
   inputs: GNAI_TH1 : cytoplasm (activates), CXCL16/CXCR6_complex (activates)
   PMID 33800554
- CCL5_TH1 : secreted components: level 1 if csa416 = 1; otherwise 0
   inputs: NFKB1/RELA_complex_TH1 : nucleus (activates)
   PMID 24737129
- CCL4_TH1 : secreted components: level 1 if csa416 = 1; otherwise 0
   inputs: NFKB1/RELA_complex_TH1 : nucleus (activates)
   Reference hsa04623+6351
- SHIP1: level 1 if csa429 = 1; otherwise 0
   inputs: CD32b/igG_complex (activates)
   Reference hsa04666+3635
- MIF: level 1 if sa3780 = 1; otherwise 0
   inputs: CREB1_phosphorylated (activates)
   Chea : TF binding sites profiles
- lyn: level 1 if csa430 = 1; otherwise 0
   inputs: MIF/CD74_complex (activates)
   PMID 24891319
- FGR: level 1 if sa3521 = 1; otherwise 0
   inputs: lyn (activates)
   metacore : Signal transduction_MIF signaling pathway
- ARHGEF2: level 1 if csa433 = 1; otherwise 0
   inputs: GNA12/GNA13_complex (activates)
   Reference hsa04810+10672
- RHOA: level 1 if sa3533 = 1; otherwise 0
   inputs: ARHGEF2 (activates)
   Reference hsa04810+23365
- Rac1: level 1 if sa3772 = 1 and sa3535 = 0 and csa442 = 0; otherwise 0
   inputs: RHOA (inhibits), SEMA4/PLXNB1_complex (inhibits), VAV1 (activates)
   PMID 14960575
   Reference hsa04810+387 Reference hsa04360+5364
- mtor: level 1 if sa3410 = 1; otherwise 0
   inputs: AKT1 (activates)
   PMID 31323288
- SH2D1A: level 1 if csa435 = 1; otherwise 0
   inputs: CD84/CD84_complex (activates)
   PMID 17956856
- PRKCQ: level 1 if sa3550 = 1 or sa3770 = 1; otherwise 0
   inputs: SH2D1A (activates), PLCG1 (activates)
   PMID 20668219
   Reference hsa04660+5588
- TNF: level 1 if sa3438 = 1; otherwise 0
   inputs: TNFA (activates)
- PTK2: level 1 if csa449 = 1 or csa452 = 1; otherwise 0
   inputs: VCAM1/ITGA4/ITGB7_complex (activates), COL4A3/ITGA4/ITGB7_complex (activates)
   Reference hsa04151+3676
- LTA_TH1 : extracellular space: level 1 if sa3441 = 1; otherwise 0
   inputs: LTA_TH1 : secreted components (activates)
- SEMA4A_TH1 : extracellular space: level 1 if sa3698 = 1; otherwise 0
   inputs: SEMA4A_TH1 : secreted components (activates)
- BCL2L11: level 1 if sa3406 = 0; otherwise 0
   inputs: MAPK1_phosphorylated (inhibits)
   Reference hsa01521+10018
- ZAP70: level 1 if csa462 = 1 and csa424 = 0 and csa483 = 0; otherwise 0
   inputs: HLA-DP/DQ/DR/TCR/CD3_complex (activates), LGALS9/TIM3_complex (inhibits), HLA-DP/DQ/DR/LAG3_complex (inhibits)
   PMID 33488626
   Reference hsa04660+7535
- LAT_phosphorylated: level 1 if sa3766 = 1; otherwise 0
   inputs: ZAP70 (activates)
   Reference hsa04660+27040
- PLCG1: level 1 if sa3768 = 1 or csa411 = 1; otherwise 0
   inputs: LAT_phosphorylated (activates), GNB/GNG_complex (activates)
   Reference hsa04660+5335
- VAV1: level 1 if sa3768 = 1; otherwise 0
   inputs: LAT_phosphorylated (activates)
   PMID 29410283
- RPS6KA4: level 1 if sa3406 = 1; otherwise 0
   inputs: MAPK1_phosphorylated (activates)
   PMID 25081544
- CREB1_phosphorylated: level 1 if sa3778 = 1; otherwise 0
   inputs: RPS6KA4 (activates)
   PMID 17418381
- CCL5_TH1 : extracellular space: level 1 if sa3485 = 1; otherwise 0
   inputs: CCL5_TH1 : secreted components (activates)